Increase, cell proliferation (hepatocytes) leads to Increase, Clonal Expansion of Altered Hepatic Foci
Key event relationship 1239, AOP-Wiki
Upstream event: Increase, cell proliferation (hepatocytes)
Downstream event: Increase, Clonal Expansion of Altered Hepatic Foci

Part of:
- PPARα activation leading to hepatocellular adenomas and carcinomas in rodents (AOP 37)